Possible Homo sapiens genes, matched automatically to the figure's text: MTOR, PTEN, CCR7, CD68, IL6, ARG1, TLR4

Caption: The SPM’s anti-nociceptive mechanisms in spinal microglia. In spinal microglia, inflammatory conditions shift their polarization toward a pro-inflammatory M1 phenotype [marked by elevated CC-chemokine receptor 7(CCR7), CD68, and inducible nitric oxide synthase (iNOS)] while suppressing the anti-inflammatory M2 phenotype [CD206, arginase-1(Arg-1), and IL-10]. Concomitantly, autophagy is downregulated. SPMs reverse this imbalance by promoting M2 polarization, suppressing TNF-α-driven microglial inflammation, and restoring autophagy via the NF-κB/miR-155 axis, which targets the phosphatase and tensin homolog (PTEN)/protein kinase B/mammalian target of rapamycin (mTOR) pathway
Paper: The mechanisms of specialized pro-resolving mediators in pain relief: neuro-immune and neuroglial regulations. Yushan Chen, et al. Front Immunol. 2025;16(NA). PMC12611715, F5
Pathway figure: SPM’s anti-nociceptive mechanisms in spinal microglia
